6 reactions in ModelSEED biochemistry, ordered through shared intermediates.

1. rxn23466 | paromamine phosphoribosyltransferase | H+ + PRPP + Paromamine <=> PPi + 5''-phosphoribosylparomamine | EC 2.4.2.-
2. rxn23467 | 5''-phosphoribosylparomamine phosphatase | H2O + 5''-phosphoribosylparomamine => Phosphate + Ribosylparomamine | EC 3.1.3.-; dG'0 -5.7 +/- 0.3 kcal/mol (eQuilibrator)
3. rxn23468 | UDP-GlcNAc:ribosylparomamine N-acetylglucosaminyltransferase | UDP-N-acetylglucosamine + Ribosylparomamine <=> UDP + H+ + 2'''-acetyl-6'''-hydroxyparomomycin | EC 2.4.1.-
4. rxn23470 | 2'''-acetyl-6'''-hydroxyparomomycin deacetylase | H2O + 2'''-acetyl-6'''-hydroxyparomomycin => Acetate + H+ + 6'''-hydroxyparomomycin | EC 3.5.1.-
5. rxn23471 | 6'''-hydroxyparomomycin oxidase | O2 + H+ + 6'''-hydroxyparomomycin => H2O2 + 6'''-oxoparomomycin | EC 1.1.3.-
6. rxn23472 | glutamate--6'-oxoparomomycin aminotransferase | 2-Oxoglutarate + Neomycin F <=> L-Glutamate + 6'''-oxoparomomycin | EC 2.6.1.-; dG'0 1.8 +/- 0.5 kcal/mol (eQuilibrator)

Name of this MetaCyc pathway: paromomycin biosynthesis
Classes: Antibiotic Biosynthesis; Secondary Metabolite Biosynthesis